OBP2A (Homo sapiens): relations recorded in Comparative Toxicogenomics Database
Gene-to-gene relations here were derived automatically, often by joining two papers through a shared chemical. They need not mean that one gene acts on the other.

OBP2A has its state changed by ALDH1A1 [PMID 16461020, 27793605]; ALDH1A2 [PMID 10862743, 12547725, 16166285, 16368932, 16461020, 16818722 and 4 more]; ALDH1A3 [PMID 16207763, 16461020, 16836633, 17473173, 17526768, 18831967 and 1 more]; CYP26A1 [PMID 16461020, 18059332]; CYP26B1 [PMID 16461020, 29379198]; HCAR2 [PMID 16386710, 16461020]; HCAR3 [PMID 16386710, 16461020]; HMOX1 [PMID 16461020, 21660147]; PPARG [PMID 16461020]; PTGDS [PMID 16386710, 16461020]; PTGS1 [PMID 16386710, 16461020]; RDH10 [PMID 16461020, 16982809]; SDR16C5 [PMID 16461020, 27793605].
OBP2A is affected by (+)-catechin [PMID 24763279]; 8-anilinonaphthalene-1-sulfonic acid; DAUDA; Resveratrol [PMID 23557933]; all-trans-retinoic acid; benzo[a]pyrene [PMID 27901495]; bisphenol F [PMID 31601247]; fonofos [PMID 22847954]; fulvestrant [PMID 31601247]; nickel atom [PMID 25583101]; parathion [PMID 22847954]; terbufos [PMID 22847954]; valproic acid [PMID 29154799].